Reaction: 3-methylcatechol (MNXM1064) + NADP(+) (MNXM5) + H2O (WATER) = H(+) (MNXM1) + 2-hydroxytoluene (MNXM5247) + O2 (MNXM735438) + NADPH (MNXM738702)
Mass and charge balanced.
Compounds:
- 3-methylcatechol (MNXM1064; chebi:18404), C7H8O2, charge 0, SMILES CC1=CC=CC(O)=C1O
- NADP(+) (MNXM5; chebi:58349), C21H25N7O17P3, charge -3, SMILES NC(=O)C1=CC=C[N+]([C@@H]2O[C@H](COP(=O)([O-])OP(=O)([O-])OC[C@H]3O[C@@H](N4C=NC5=C4N=CN=C5N)[C@H](OP(=O)([O-])[O-])[C@@H]3O)[C@@H](O)[C@H]2O)=C1
- H2O (WATER; mnx:WATER), H2O, charge 0, SMILES [H]O[H]
- H(+) (MNXM1; mnx:PROTON), H, charge 1, SMILES [H+]
- 2-hydroxytoluene (MNXM5247; chebi:28054), C7H8O, charge 0, SMILES CC1=CC=CC=C1O
- O2 (MNXM735438; chebi:15379), O2, charge 0, SMILES O=O
- NADPH (MNXM738702; chebi:57783), C21H26N7O17P3, charge -4, SMILES NC(=O)C1=CN([C@@H]2O[C@H](COP(=O)([O-])OP(=O)([O-])OC[C@H]3O[C@@H](N4C=NC5=C4N=CN=C5N)[C@H](OP(=O)([O-])[O-])[C@@H]3O)[C@@H](O)[C@H]2O)C=CC1

The same reaction in each source database:
- ModelSEED: NADPH + O2 + H+ + o-Cresol = H2O + NADP + 3-Methylcatechol

Names: o-Cresol,NADPH:oxogen oxidoreductase (2-hydroxylating); R03608; phenol 2-monooxygenase (NADPH)
EC numbers: 1.14.13.7 (phenol 2-monooxygenase (NADPH))
Source identifiers: ModelSEED rxn02577
MetaNetX MNXR148260
